Receptor: PAQR9
Organism: Homo sapiens
Protein name: Membrane progestin receptor epsilon

Ligands in cell-cell communication lists:
- HSD3B1 (3 beta-hydroxysteroid dehydrogenase/Delta 5-->4-isomerase type 1): listed by Pavlicev 2017